Reaction: NADP(+) + (R)-3-Hydroxyacyl-[acyl-carrier protein] = acetoacetyl-[acp] + NADPH
Not balanced or not checked.
Compounds:
- NADP(+) (MNXM5; chebi:58349), C21H25N7O17P3, charge -3, SMILES NC(=O)C1=CC=C[N+]([C@@H]2O[C@H](COP(=O)([O-])OP(=O)([O-])OC[C@H]3O[C@@H](N4C=NC5=C4N=CN=C5N)[C@H](OP(=O)([O-])[O-])[C@@H]3O)[C@@H](O)[C@H]2O)=C1
- (R)-3-Hydroxyacyl-[acyl-carrier protein] (MNXM738489; seedM:cpd11836)
- acetoacetyl-[acp] (MNXM727386; chebi:2393), C4H5O2S*, charge 0, SMILES [*]SC(=O)CC(C)=O
- NADPH (MNXM738702; chebi:57783), C21H26N7O17P3, charge -4, SMILES NC(=O)C1=CN([C@@H]2O[C@H](COP(=O)([O-])OP(=O)([O-])OC[C@H]3O[C@@H](N4C=NC5=C4N=CN=C5N)[C@H](OP(=O)([O-])[O-])[C@@H]3O)[C@@H](O)[C@H]2O)C=CC1

The same reaction in each source database:
- ModelSEED: NADPH + Acetoacetyl-ACP = NADP + (R)-3-Hydroxyacyl-[acyl-carrier protein]

Names: 3-oxoacyl-[acyl-carrier-protein] reductase (n-C4:0); 3OAR40; 3-oxoacyl-[acyl-carrier-protein] reductase
EC numbers: 1.1.1.100 (3-oxoacyl-[acyl-carrier-protein] reductase)
Source identifiers: ModelSEED rxn07994
MetaNetX MNXR152670
